Reaction: 3-oxopentanoyl-coa + CoA = acetyl-CoA + propanoyl-CoA
Not balanced or not checked.
Compounds:
- 3-oxopentanoyl-coa (MNXM10118; seedM:cpd16642)
- CoA (MNXM727276; chebi:57287), C21H32N7O16P3S, charge -4, SMILES CC(C)(COP(=O)([O-])OP(=O)([O-])OC[C@H]1O[C@@H](N2C=NC3=C2N=CN=C3N)[C@H](O)[C@@H]1OP(=O)([O-])[O-])[C@@H](O)C(=O)NCCC(=O)NCCS
- acetyl-CoA (MNXM1104266; chebi:57288), C23H34N7O17P3S, charge -4, SMILES CC(=O)SCCNC(=O)CCNC(=O)[C@H](O)C(C)(C)COP(=O)([O-])OP(=O)([O-])OC[C@H]1O[C@@H](N2C=NC3=C2N=CN=C3N)[C@H](O)[C@@H]1OP(=O)([O-])[O-]
- propanoyl-CoA (MNXM1364266; chebi:57392), C24H36N7O17P3S, charge -4, SMILES CCC(=O)SCCNC(=O)CCNC(=O)[C@H](O)C(C)(C)COP(=O)([O-])OP(=O)([O-])OC[C@H]1O[C@@H](N2C=NC3=C2N=CN=C3N)[C@H](O)[C@@H]1OP(=O)([O-])[O-]

The same reaction in each source database:
- ModelSEED: CoA + 3-oxopentanoyl-coa = Acetyl-CoA + Propionyl-CoA

Names: 3oxoacyl-coa thiolase (c5:0); C5:0-3OXOCOA-THIOLASE-RXN

Source identifiers: ModelSEED rxn12285
MetaNetX MNXR136869
